# drosulfakinin
KEGG ortholog K28238
Symbol: DSK

## Functional classification
* KEGG Orthology (KO) > Brite Hierarchies > Protein families: signaling and cellular processes > Cytokines and neuropeptides
* Cytokines and neuropeptides > Neuropeptides > Unclassified

## Genes in model organisms
* Drosophila melanogaster (fruit fly): Dsk

## Cross-references
* GO: 0005184 0071855

## References
* Chen X et al. Drosulfakinin activates CCKLR-17D1 and promotes larval locomotion and escape response in Drosophila. Fly (Austin) 6:290-7 (2012) doi:10.4161/fly.21534
* Palmer GC et al. The drosulfakinin 0 (DSK 0) peptide encoded in the conserved Dsk gene affects adult Drosophila melanogaster crop contractions. J Insect Physiol 53:1125-33 (2007) doi:10.1016/j.jinsphys.2007.06.001
